Acp6 (MGI:MGI:1931010)
Organism: Mus musculus
Type: Gene Ontology causal activity model

Annotated activities:
- Acp6 acts causally upstream of or within hematopoietic progenitor cell differentiation [genetic interaction: PMID 24029230]
Other statements:
- Acp6 (located in cytoplasm) [sequence orthology: GO_REF:0000008]
- Acp6 (located in mitochondrion (part of brain)) [high throughput direct assay: PMID 14651853]
- Acp6 (located in mitochondrion (part of heart)) [high throughput direct assay: PMID 14651853]
- Acp6 (located in mitochondrion (part of liver)) [high throughput direct assay: PMID 14651853]
- Acp6 (located in mitochondrion (part of metanephros)) [high throughput direct assay: PMID 14651853]
- Acp6 (located in mitochondrion) [high throughput direct assay: PMID 18614015]